A glycan

Properties
  Mass: 894.8
  Composition: (Gal)2 (GlcNAc)2 (LFuc)1

The glycan described above: (Gal)2 (GlcNAc)2 (LFuc)1
KEGG glycan G06897

Cross-references
  CCSD
  GlyTouCan: G81697WS
  JCGGDB: JCGG-STR012797
